1,6-anhydro-N-acetylmuramate degradation in Shigella dysenteriae serotype 1 (strain Sd197)

Class: Amino-sugar metabolism

Member: Anhydro-N-acetylmuramic acid kinase, gene anmK (SDY_1863), UniProt Q32FD3, EC 2.7.1.170
  1,6-anhydro-N-acetyl-beta-muramate + ATP + H2O = N-acetyl-D-muramate 6-phosphate + ADP + H(+) [RHEA:24952]
  Function: Catalyzes the specific phosphorylation of 1,6-anhydro-N-acetylmuramic acid (anhMurNAc) with the simultaneous cleavage of the 1,6-anhydro ring, generating MurNAc-6-P. Is required for the utilization of anhMurNAc either imported from the medium or derived from its own cell wall murein, and thus plays a role in cell wall recycling.
  Evidence for the pathway: by sequence model
Member: N-acetylmuramic acid 6-phosphate etherase, gene murQ (SDY_2624), UniProt Q32DC6, EC 4.2.1.126
  N-acetyl-D-muramate 6-phosphate + H2O = N-acetyl-D-glucosamine 6-phosphate + (R)-lactate [RHEA:26410]
  Evidence for the pathway: by sequence model
